Caption: Schematic figure illustrating the signaling pathway activation with. mechanical ventilation and endotoxemia. Endotoxin-induced augmentation of mechanical stretch-mediated cytokine production and diaphragm damage were attenuated by the administration of enoxaparin and with HIF-1α homozygous knockout. HIF = hypoxia-inducible factor; IL = interleukin; LC3-II = light chain 3-II; LMWH = low-molecular-weight heparin; LPS = lipopolysaccharide; MIP-2 = macrophage inflammatory protein-2; MuRF-1 = muscle ring finger-1; ROS = reactive oxygen species; BNIP-3 = BCL2/adenovirus E1B 19 kDa protein-interacting protein 3; VIDD = ventilator-induced diaphragm dysfunction.
Paper: Suppression of Hypoxia-Inducible Factor 1α by Low-Molecular-Weight Heparin Mitigates Ventilation-Induced Diaphragm Dysfunction in a Murine Endotoxemia Model. Li-Fu Li, et al. Int J Mol Sci. 2021 Feb;22(4):1702. PMC7914863, F8
Pathway figure: Schematic figure illustrating the signaling pathway activation with
